Practolol
Rattus norvegicus, Comparative Toxicogenomics Database, MeSH D011217

Practolol results in decreased activity of protein:
- Ren (PMID 6110712)

Effects on cell and tissue processes:
- Practolol inhibits the reaction [Epinephrine results in increased lipid catabolic process], in Epididymis, Adipose Tissue (PMID 1193734)
- Practolol inhibits the reaction [Norepinephrine results in increased lipid catabolic process], in Epididymis, Adipose Tissue (PMID 1193734)
- Practolol inhibits the reaction [Theophylline results in increased lipid catabolic process], in Epididymis, Adipose Tissue (PMID 1193734)
